Biosynthesis of reductasporine in uncultured bacterium

Organism: uncultured bacterium (NCBI taxon 77133)
Biosynthetic class: other
Locus: KP274854.1, positions 1519-11352
Annotation: completeness unknown, quality questionable.

Compounds
- reductasporine: C22H20N3+, 326.4200 Da; class Tryptophan-derived; moieties pyrrolinium indolocarbazole; SMILES C[N+](C1)(C)CC2=C1C3=C(C4=C2C5=C(C=CC=C5)N4)NC6=CC=CC=C63; bioactivity: antifungal; structure evidence: X-ray crystallography [doi:10.1021/jacs.5b01968]

Genes, in cluster order
- redM (AKG47110.1): RedM. predicted role: biosynthetic, additional
- redE (AKG47111.1): RedE. predicted role: biosynthetic, additional
- redO (AKG47112.1): RedO
- redD (AKG47113.1): RedD. predicted role: biosynthetic; domains indsynth
- redP (AKG47114.1): RedP. predicted role: biosynthetic, additional; domains p450
- redT (AKG47115.1): RedT. predicted role: transport

References: PMID 25872030, doi:10.1021/jacs.5b01968